Automatic matches of the figure's words to Homo sapiens gene names (unchecked): MYL2, TBX5, MYL7, TNNI1, GATA4, TNNT2, GATA6, MYH7, HAND2, CD36, COX7B, COX6A2, HEY2, NKX2-5, KCNJ2, CACNA1C, ATP2A2, HCN1
Automatic matches of the figure's words to Mus musculus gene names (unchecked): Myl2, Tbx5, Myl7, Tnni1, Gata4, Tnnt2, Gata6, Myh7, Hand2, Cd36, Cox7b, Cox6a2, Hey2, Nkx2-5, Kcnj2, Cacna1c, Atp2a2, Hcn1

Caption: An inferred cardiac gene regulatory network underlying the transcriptomic differences between differentiation protocols. Two sets of regulators are displayed, miRNAs (miR-200c in rectangle) and cardiac TFs (in diamonds). The proposed regulatory relationships between miR-200c or TFs and target genes are indicated by blue and green edges, respectively. Oval nodes correspond to target genes involved in various cardiac biological processes: Orange—contraction; White—mitochondria/metabolism; Yellow—electrophysiology and calcium handling. Up-regulated genes are shown with red borders.
Paper: Temporal Control of the WNT Signaling Pathway During Cardiac Differentiation Impacts Upon the Maturation State of Human Pluripotent Stem Cell Derived Cardiomyocytes. Chantelle Tsoi, et al. Front Mol Biosci. 2022;9:714008. PMC8987729, F8
Pathway figure: Temporal Control of the WNT Signaling Pathway During Cardiac Differentiation Impacts Upon the Maturation State of Human Pluripotent Stem Cell Derived Cardiomyocytes
